Trichothecene biosynthesis in Fusarium meridionale

Class: Sesquiterpene biosynthesis

Member: Trichodiene synthase, gene TRI5, UniProt Q8NIC8, EC 4.2.3.6
  (2E,6E)-farnesyl diphosphate = trichodiene + diphosphate [RHEA:12052]
  Function: TS is a member of the terpene cyclase group of enzymes. It catalyzes the isomerization and cyclization of farnesyl pyro-phosphate to form trichodiene, the first cyclic intermediate in the biosynthetic pathway for trichothecenes. It serves to branch trichothecene biosynthesis from the isoprenoid pathway.
